Pathway figure: Molecular Mechanisms of Inflammasome in Ischemic Stroke Pathogenesis
Paper: Molecular Mechanisms of Inflammasome in Ischemic Stroke Pathogenesis. Maria Grazia Puleo, et al. Pharmaceuticals (Basel). 2022 Oct;15(10):1168. PMC9612213, F3
Text mining of the figure suggests these Homo sapiens genes: NLRP3, TLR4, MYD88, FADD, RIPK1

Caption: The alternative inflammasome pathway occurs in murine dendritic cells and in vivo in human monocytes. It involves TLR4-TRIF-RIPK1-FADD-CASP8 signaling and provokes the activation of NLRP3 inflammasome and the release of the mature form of the inflammatory cytokine IL-1β. Unlike in the canonical activation of the inflammasome, this process does not require potassium efflux, the participation of P2X7, or other stimuli secondary to LPS exposure.
